Members of one enzyme class:

- Transaminases
- Amidinotransferases
- Oximinotransferases
- Transferring other nitrogenous groups

These make up enzyme class EC 2.6.-.-: Transferases > Transferring nitrogenous groups.
